Pathway: glycolysis
Organism: Hordeum vulgare (Barley)

Class: Carbohydrate degradation

Sub-pathway: D-glyceraldehyde 3-phosphate from glycerone phosphate
Step 1 of 1: Triosephosphate isomerase, cytosolic, UniProt P34937, EC 5.3.1.1
  D-glyceraldehyde 3-phosphate = dihydroxyacetone phosphate [RHEA:18585]
  Location: Cytoplasm

Sub-pathway: pyruvate from D-glyceraldehyde 3-phosphate
Step 1 of 5: Glyceraldehyde-3-phosphate dehydrogenase 1, cytosolic, gene GAPC, UniProt P26517, EC 1.2.1.12
  D-glyceraldehyde 3-phosphate + phosphate + NAD(+) = (2R)-3-phospho-glyceroyl phosphate + NADH + H(+) [RHEA:10300]
  Location: Cytoplasm
  Function: Key enzyme in glycolysis that catalyzes the first step of the pathway by converting D-glyceraldehyde 3-phosphate (G3P) into 3-phospho-D-glyceroyl phosphate. Essential for the maintenance of cellular ATP levels and carbohydrate metabolism (By similarity).
Step 1 of 5: Glyceraldehyde-3-phosphate dehydrogenase 2, cytosolic, gene GAPC, UniProt P08477, EC 1.2.1.12
  D-glyceraldehyde 3-phosphate + phosphate + NAD(+) = (2R)-3-phospho-glyceroyl phosphate + NADH + H(+) [RHEA:10300]
  Location: Cytoplasm
  Function: Key enzyme in glycolysis that catalyzes the first step of the pathway by converting D-glyceraldehyde 3-phosphate (G3P) into 3-phospho-D-glyceroyl phosphate. Essential for the maintenance of cellular ATP levels and carbohydrate metabolism (By similarity).
